Compound: D-Hamamelose 2(1)-phosphate
KEGG compound C03606

[Properties]
- Formula: C6H13O9P
- Exact mass: 260.0297
- Mol weight: 260.14

[Reactions]
- ATP + D-Hamamelose <=> ADP + D-Hamamelose 2(1)-phosphate (R03766, EC 2.7.1.102)

[Cross-references]
- PubChem: 6395
- NIKKAJI: J2.743.034A
